Reaction: NAD(P) + (+)-thujan-3-ol = NAD(P)H + (+)-thujan-3-one
Not balanced or not checked.

The same reaction in each source database:
- MetaCyc: (+)-thujan-3-ol + NAD(P)+ = (+)-thujan-3-one + NAD(P)H + H+
- ModelSEED: (+)-Thujan-3-ol + NAD-P-OR-NOP = H+ + (+)-Thujan-3-one + NADH-P-OR-NOP

Names: (+)-thujan-3-ol dehydrogenase; RXN-12956.c
EC numbers: 1.1.1.323 ((+)-thujan-3-ol dehydrogenase)
Source identifiers: MetaCyc RXN-12956, ModelSEED rxn23273
MetaNetX MNXR117821
